Regulon: Lysine regulon
Organism: Vibrio fischeri ES114
Source: RegPrecise 3
Regulator type: RNA regulatory element
Size: 2 genes in 2 operons
Method: comparative genomics reconstruction; positions are relative to the first gene's start codon
Biological process: Lysine biosynthesis
Effector: Lysine
Regulator family: RF00168
Regulog: Lysine - Vibrionales

Regulated operons:
- lysC. Element: AATATAAAGAAGAGG... at -241 (score 79.5). Genes: lysC (VF_0338): Aspartokinase (EC 2.7.2.4).
- lysW. Element: CTAAAAGGGTAGAGG... at -266 (score 130.1). Genes: lysW (VF_1630): Predicted lysine transporter, NhaC family.
